MNXR203092: reaction in the MetaNetX namespace

Reaction: GDP + a 2'-deoxyribonucleoside 5'-triphosphate = GTP + a 2'-deoxyribonucleoside 5'-diphosphate
Not balanced or not checked.

The same reaction in each source database:
- Rhea 79883: a 2'-deoxyribonucleoside 5'-diphosphate + GTP = a 2'-deoxyribonucleoside 5'-triphosphate + GDP
